# Felbamate Metabolism Pathway (SMP0000633, PW000609)

Organism: Homo sapiens
Category: Drug Metabolism

## Summary
Felbamate is metabolized in the liver. One route of metabolism consists of the hydroxylation to 2-hydroxyfelbamate or p-hydroxyfelbamate, which is catalyzed by CYP2E1 and CYP3A4. Moreover, felbamate can be transformed to 2-phenyl-2-propanediol monocarbamate. This metabolite is then converted to 3-carbamoyl-2phenylpropionaldehyde via alchol dehydrogenase 1A, which in turn can be transformed into three possible metabolites: atropaldehyde, 3-carbamoyl-2-phenylpropionic acid (catalyzed by the dimeric NADP-preferring aldehyde dehydrogenase), and 4-hydroxy-5-phenyltetrahydro-1,3-oxazin-2-one. The latter is further converted by the alcohol dehydrogenase 1A to 5-phenyl-1,3-oxazinane-2,4-dione, which is subsequently transformed to 3-carbamoyl-2-phenylpropionic acid.

## Reactions
1. Oxygen + NADPH + Felbamate + Hydrogen Ion => Water + p-Hydroxyfelbamate + NADP; catalyst: Cytochrome P450 2E1 (CYP2E1), Cytochrome P450 3A4 (CYP3A4); in Endoplasmic Reticulum Membrane
2. Felbamate => 2-Phenyl-1,3-propanediol monocarbamate
3. 2-Phenyl-1,3-propanediol monocarbamate + NAD => 3-Carbamoyl-2-phenylpropionaldehyde + NADH; catalyst: Alcohol dehydrogenase 1A (ADH1A); EC 1.1.1.1; in Cytoplasm
4. Water + 3-Carbamoyl-2-phenylpropionaldehyde + NAD => Hydrogen Ion + 3-Carbamoyl-2-phenylpropionic acid + NADH; catalyst: Aldehyde dehydrogenase, dimeric NADP-preferring (ALDH3A1); EC 1.2.1.5; in Cytoplasm
5. 3-Carbamoyl-2-phenylpropionaldehyde => Atropaldehyde
6. 3-Carbamoyl-2-phenylpropionaldehyde <=> 4-Hydroxy-5-phenyltetrahydro-1,3-oxazin-2-one
7. 4-Hydroxy-5-phenyltetrahydro-1,3-oxazin-2-one + NAD => NADH + 5-Phenyl-1,3-oxazinane-2,4-dione; catalyst: Alcohol dehydrogenase 1A (ADH1A); EC 1.1.1.1; in Cytoplasm
8. 5-Phenyl-1,3-oxazinane-2,4-dione => 3-Carbamoyl-2-phenylpropionic acid
9. Oxygen + NADPH + Felbamate + Hydrogen Ion => Water + 2-Hydroxyfelbamate + NADP; catalyst: Cytochrome P450 2E1 (CYP2E1), Cytochrome P450 3A4 (CYP3A4); in Endoplasmic Reticulum Membrane

## Proteins
Cytochrome P450 2E1 (CYP2E1, P05181); Cytochrome P450 3A4 (CYP3A4, P08684); Alcohol dehydrogenase 1A (ADH1A, P07327); Aldehyde dehydrogenase, dimeric NADP-preferring (ALDH3A1, P30838)

## Metabolites
2-Hydroxyfelbamate; 2-Phenyl-1,3-propanediol monocarbamate; 3-Carbamoyl-2-phenylpropionaldehyde; 3-Carbamoyl-2-phenylpropionic acid; 4-Hydroxy-5-phenyltetrahydro-1,3-oxazin-2-one; 5-Phenyl-1,3-oxazinane-2,4-dione; Atropaldehyde; Felbamate; Hydrogen Ion; NAD; NADH; NADP; NADPH; Oxygen; Water; p-Hydroxyfelbamate

## References
PMID 10592173, PMID 22080510, PMID 9058590, PMID 9918138, PMID 3782137, PMID 11181494, PMID 3460094, PMID 3267210, PMID 3013304, PMID 2935875, PMID 2920825, PMID 1737758, PMID 8493892, PMID 14702039